Regulation of action cytoskeleton in LTLT-Ca MCF-7 cells
Proteomic Signatures of Acquired Letrozole Resistance in Breast Cancer: Suppressed Estrogen Signaling and Increased Cell Motility and Invasiveness. Syreeta L. Tilghman, et al. Mol Cell Proteomics. 2013 Sep;12(9):2440-2455. PMC3769322, F3

Regulation of action cytoskeleton in LTLT-Ca MCF-7 cells. The pathway illustrates the changes to proteins expression, in the LTLT-Ca cell line, involved in regulating the actin cytoskeleton. The program Pathvisio v2.0 was used to edit and overlay the ratio data onto the curated pathway. All colored proteins are significantly up- or down-regulated (red = up and blue = down). The ratio number for each significantly regulated protein is located to the right of that protein. Solid lined with no arrow indicate physical interaction. Solid lines with an arrow or bar at the end indicate direct activation or inhibition, respectively. Dotted lines indicate indirect or unknown method of interaction.

Possible Homo sapiens genes, matched automatically to the figure's text: CD14, GNA12, GNA13, FYN, RHO, CRK, VASP, VCL
